OptFlux repository model iRsp1095: PHB Synthesis
Organism: an organism that the file does not name
2 reactions.

- (S)-3-Hydroxybutanoyl-CoA + NAD -> Acetoacetyl-CoA + H + NADH in the cytosol. 3-hydroxybutyryl-CoA dehydrogenase, no gene assigned.
- (R)-3-Hydroxybutanoyl-CoA <-> Poly-beta-hydroxybutyrate + CoA in the cytosol. poly-beta-hydroxybutyrate polymerase, no gene assigned.